Ortholog: homeobox protein HoxC/D12
KEGG ortholog K09297
Symbol: HOX_12

## Functional classification
KEGG Orthology (KO) > Brite Hierarchies > Protein families: genetic information processing > Transcription factors
Transcription factors > Eukaryotic type > Helix-turn-helix > Homeo domain ANTP: HOXL

## Genes in model organisms
Homo sapiens (human): HOXC12, HOXD12
Mus musculus (house mouse): Hoxc12, Hoxd12
Rattus norvegicus (rat): Hoxc12, Hoxd12
Danio rerio (zebrafish): hoxd12a, hoxc12a, hoxc12b

## References
Shang L et al. Hoxc12 expression pattern in developing and cycling murine hair follicles. Mech Dev 113:207-10 (2002) doi:10.1016/S0925-4773(02)00022-9
Izpisua-Belmonte JC et al. Murine genes related to the Drosophila AbdB homeotic genes are sequentially expressed during development of the posterior part of the body. EMBO J 10:2279-89 (1991) PMID:1676674
